Recent advances in hydrogels-based osteosarcoma therapy
Recent advances in hydrogels-based osteosarcoma therapy. Hao Tian, et al. Front Bioeng Biotechnol. 2022;10:1042625. PMC9597306, F5

(A) Schematic illustration of various anchorage-independent osteosarcoma cells and anchorage-dependent osteoblasts responses to adhesive activity and stiffness of scaffold (B) Respond of osteoblasts and osteosarcoma cell’s mechanisms to stiffness and adhesion ligands of ECM, respectively. ECM’s stiffness and not the matrix adhesion influences the growth of osteosarcoma cells by regulating the integrin-induced FA signaling pathway, while osteoblasts are primarily influenced by ECM adhesion ligands via the integrin-induced AJ signaling pathway modulation.

Possible Homo sapiens genes, matched automatically to the figure's text: CTNNB1, MMP2, BMP2, RUNX2
Possible Mus musculus genes, matched automatically to the figure's text: Ctnnb1, Mmp2, alp, Bmp2, Runx2
